Lipoprotein biosynthesis (signal peptide cleavage) in Chlamydia muridarum (strain MoPn / Nigg)

Class: Protein modification

Member: Lipoprotein signal peptidase, gene lspA (TC_0688), UniProt Q9PJY8, EC 3.4.23.36
  Release of signal peptides from bacterial membrane prolipoproteins. Hydrolyzes -Xaa-Yaa-Zaa-|-(S,diacylglyceryl)Cys-, in which Xaa is hydrophobic (preferably Leu), and Yaa (Ala or Ser) and Zaa (Gly or Ala) have small, neutral side chains.
  Location: Cell inner membrane; Multi-pass membrane protein
  Evidence for the pathway: by sequence model
